Possible Homo sapiens genes, matched automatically to the figure's text: SFRP1, CTNNB1, DVL1

Caption: A possible mechanism of Sfrp1-attenuated AMI injury in aged mice. Sfrp1 improved cardiac function, reduced ECM deposition and cardiomyocyte apoptosis in AMI injured aged mice by inhibiting Wnt/β-catenin pathway. → indicates promotion or activation; ┴ indicates inhibition or reduction
Paper: Sfrp1 protects against acute myocardial ischemia (AMI) injury in aged mice by inhibiting the Wnt/β-catenin signaling pathway. Jing Tao, et al. J Cardiothorac Surg. 2021;16:12. PMC7814560, Fig. 6
Pathway figure: Possible mechanism of Sfrp1-attenuated AMI injury in aged mice
